# SMPD1
Type: protein
Organism: Homo sapiens
Identifier: P17405
Protein name: Sphingomyelin phosphodiesterase

Curated causal relations that act on it:
- PRKCD (Protein kinase C delta type) up-regulates SMPD1 by phosphorylation at Ser510 (DGNYSGSsHVVLDHE).
  Evidence (PMID 17303575; Homo sapiens): Activation of acid sphingomyelinase by protein kinase cdelta-mediated phosphorylation. Phosphorylation of ser(508) proved to be an indispensable step for asmase activation and membrane translocation in response to pma